Reaction: 3,3',5-triiodo-L-thyronine + iodide + Acceptor = Reduced acceptor + L-thyroxine
Not balanced or not checked.

The same reaction in each source database:
- SABIO-RK: L-Thyroxine + Reduced acceptor = H+ + I- + Acceptor + Triiodothyronine

Names: thyroxine 5'-deiodinase
EC numbers: 1.21.99.4 (thyroxine 5'-deiodinase)
Source identifiers: SABIO-RK 3494
MetaNetX MNXR189158
